Organism: Homo sapiens

Function
May function as an adapter protein or regulator of Ras signaling pathways.

Enzyme or complex: CNK1 homodimer complex (Connector enhancer of kinase suppressor of ras 1, CNKSR1, UniProt Q969H4)